Relations of Homo sapiens SULT1E1 in HumanCyc, through Pathway Commons
The pairs below are inferred automatically from reactions and complexes. Any citations are for those, not for the pair itself.

SULT1E1 catalyses a step that follows the step catalysed by ACP1; ACP2; ACP3; ACP4; ACP5; ACP6; ACP7; ALPG; ALPI; ALPL; ALPP; CES1 [PMID 11015575]; CES2; CES3; CES4A; CES5A; CYP19A1 [PMID 4370479, 9435150, 11301044, 16024248, 16030167, 16054388 and 7 more]; CYP2A6; FUCA1; FUCA2; GDE1 [PMID 20797612]; GDPD1; GDPD2; GDPD4; GDPD5.
SULT1E1 catalyses a step that follows the step catalysed by GPCPD1; GUSB; HEXA [PMID 8652542]; HEXB [PMID 8652542]; HSD17B2 [PMID 8185618, 11301044, 11940569, 16054388, 18161906, 19646966 and 1 more]; KL; PAPSS1 [PMID 1588921, 2268288, 6950087, 7678732, 7779757, 8126143 and 18 more]; PAPSS2 [PMID 1588921, 2268288, 6950087, 7678732, 7779757, 8126143 and 18 more]; PXYLP1; XDH.
SULT1E1 catalyses a step that precedes the step catalysed by BPNT1 [PMID 1588921, 2268288, 6950087, 7678732, 7779757, 8126143 and 14 more]; BPNT2 [PMID 21549350].
SULT1E1 controls consumption of 3'-phosphonato-5'-adenylyl sulfate(4-) [PMID 1588921, 2268288, 6950087, 7678732, 7779757, 8126143 and 13 more]; alcohol; estrone [PMID 7678732, 7779757, 8185618, 11535246].
SULT1E1 controls production of adenosine 3',5'-bismonophosphate(4-) [PMID 1588921, 2268288, 6950087, 7678732, 7779757, 8126143 and 13 more]; alkyl sulfate; estrone 3-sulfate(1-) [PMID 8185618, 11535246].